Riboflavin biosynthesis in Prochlorococcus marinus (strain MIT 9301)

Class: Cofactor biosynthesis

Sub-pathway: riboflavin from 2-hydroxy-3-oxobutyl phosphate and 5-amino-6-(D-ribitylamino)uracil
Step 1 of 2: 6,7-dimethyl-8-ribityllumazine synthase, gene ribH (P9301_18331), UniProt A3PFD1, EC 2.5.1.78
  (2S)-2-hydroxy-3-oxobutyl phosphate + 5-amino-6-(D-ribitylamino)uracil = 6,7-dimethyl-8-(1-D-ribityl)lumazine + phosphate + 2 H2O + H(+) [RHEA:26152]
  Evidence for the pathway: by sequence model
